A lipid-related gene of Drosophila melanogaster (LIPID MAPS Proteome Database).

GO function: serine-type endopeptidase activity (IBA)
GO process: lipid metabolic process (IBA); proteolysis (IBA); sterol regulatory element binding protein cleavage (NAS)
GO component: Golgi apparatus (IBA)
Domains: Peptidase S8, subtilisin, His-active site; Peptidase S8, subtilisin, Ser-active site; Peptidase S8, subtilisin-related; Peptidase S8/S53 domain

The entry described above is S1P, CG7169 gene product from transcript CG7169-RA (Drosophila melanogaster).